methanesulfonyl fluoride
Homo sapiens, Comparative Toxicogenomics Database, MeSH C005109

Methanesulfonyl fluoride results in decreased activity of protein:
- BCHE (PMID 31173753)
